A KEGG ortholog group

Reactions catalysed
  ATP + 2-Dehydro-3-deoxy-D-galactonate <=> ADP + 2-Dehydro-3-deoxy-6-phospho-D-galactonate (R03387)

Pathways
  Galactose metabolism (map00052)
  Metabolic pathways (map01100)

Modules
  Galactonate degradation, De Ley-Doudoroff pathway, galactonate => glycerate-3P (M00552)

Functional classification
  Enzymes > 2. Transferases > 2.7  Transferring phosphorus-containing groups > 2.7.1  Phosphotransferases with an alcohol group as acceptor > 2.7.1.58  this ortholog

This ortholog is 2-dehydro-3-deoxygalactonokinase.
KEGG ortholog K00883
Symbol: dgoK
EC: 2.7.1.58

Genes in model organisms
  Escherichia coli K-12 MG1655: dgoK

Cross-references
  COG: COG3734
  GO: 0008671
